Role of the N-MYC downstream-regulated gene family in reprogramming cancer metabolism under hypoxia
Potential role of the N-MYC downstream-regulated gene family in reprogramming cancer metabolism under hypoxia. Ga Young Lee, et al. Oncotarget. 2016 Aug 30;7(35):57442-57451. PMC5303000, Figure 2

Under normoxia, the energy metabolism is mainly govern by MYC, which activates the glycolytic flow by transcriptionally expressing a series of glycolytic enzymes, such as GLUT1, HK2, PKM2, and LDH1. Since NDRG members are normally repressed by MYC, the mitochondrial energy metabolism is maintained as an active state. Under hypoxia, however, the energy metabolism is govern by HIF-1 instead of MYC. HIF-1 keeps the glycolytic flow by expressing glycolytic enzymes but restricts the mitochondrial energy metabolism, which is attributed to reduced biogenesis of mitochondria and to increased PDK1, an inhibitor of pyruvate dehydrogenase. HIF-1 also upregulates NDRG1, −2 and −4 by directly activating these genes and by indirectly blocking the MYC-mediated repression of these genes. NDRG1 inhibits the Wnt/β-catenin pathway by blocking LRP6 phosphorylation and activation. β-catenin is suppressed by both NDRG2 and HIF-1, leading to further repression of MYC. NDRG4 inhibits AKT phosphorylation and activation, thereby suppressing the PI3K-mediated glycolysis. NDRG3 is stabilized in hypoxia by lactate accumulation, and induces various hypoxic responses by activating the c-Raf-ERK pathway. Consequently, HIF-1 and NDRGs cooperatively achieve metabolic reprogramming under hypoxia.

Text mining of the figure suggests these Homo sapiens genes: HK2, GLS, NDRG4, NDRG1, CTNNB1, MYC, NDRG2, VHL, NDRG3
